Organism: Leuconostoc mesenteroides subsp. mesenteroides (strain ATCC 8293 / DSM 20343 / BCRC 11652 / CCM 1803 / JCM 6124 / NCDO 523 / NBRC 100496 / NCIMB 8023 / NCTC 12954 / NRRL B-1118 / 37Y)

Sub-pathway: L-serine from 3-phospho-D-glycerate
Step 2 of 3: Phosphoserine aminotransferase, gene serC (LEUM_1464), UniProt Q03W65, EC 2.6.1.52
  O-phospho-L-serine + 2-oxoglutarate = 3-phosphooxypyruvate + L-glutamate [RHEA:14329]
  4-(phosphooxy)-L-threonine + 2-oxoglutarate = (R)-3-hydroxy-2-oxo-4-phosphooxybutanoate + L-glutamate [RHEA:16573]
  Cofactors: pyridoxal 5'-phosphate
  Location: Cytoplasm
  Evidence for the pathway: by sequence model

Pathway: L-serine biosynthesis (amino-acid biosynthesis) in Leuconostoc mesenteroides subsp. mesenteroides (strain ATCC 8293 / DSM 20343 / BCRC 11652 / CCM 1803 / JCM 6124 / NCDO 523 / NBRC 100496 / NCIMB 8023 / NCTC 12954 / NRRL B-1118 / 37Y).
